Reaction: octanoyl-CoA + H(+) + a malonyl-[acp] = CO2 + CoA + O-(S-3-oxodecanoylpantetheine-4'-phosphoryl)-L-serine residue
Mass and charge balanced.
Compounds:
- octanoyl-CoA (MNXM1093479; chebi:57386), C29H46N7O17P3S, charge -4, SMILES CCCCCCCC(=O)SCCNC(=O)CCNC(=O)[C@H](O)C(C)(C)COP(=O)([O-])OP(=O)([O-])OC[C@H]1O[C@@H](N2C=NC3=C2N=CN=C3N)[C@H](O)[C@@H]1OP(=O)([O-])[O-]
- H(+) (MNXM1; mnx:PROTON), H, charge 1, SMILES [H+]
- a malonyl-[acp] (MNXM731939; metacycM:MALONYL-ACP), C17H26N3O11PS*2, charge -2, SMILES [*]N[C@@H](COP(=O)([O-])OCC(C)(C)[C@@H](O)C(=O)NCCC(=O)NCCSC(=O)CC(=O)[O-])C([*])=O
- CO2 (MNXM13; chebi:16526), CO2, charge 0, SMILES O=C=O
- CoA (MNXM727276; chebi:57287), C21H32N7O16P3S, charge -4, SMILES CC(C)(COP(=O)([O-])OP(=O)([O-])OC[C@H]1O[C@@H](N2C=NC3=C2N=CN=C3N)[C@H](O)[C@@H]1OP(=O)([O-])[O-])[C@@H](O)C(=O)NCCC(=O)NCCS
- O-(S-3-oxodecanoylpantetheine-4'-phosphoryl)-L-serine residue (MNXM728593; chebi:78464), C24H41N3O10PS*2, charge -1, SMILES [*]N[C@@H](COP(=O)([O-])OCC(C)(C)[C@@H](O)C(=O)NCCC(=O)NCCSC(=O)CC(=O)CCCCCCC)C([*])=O

The same reaction in each source database:
- MetaCyc: octanoyl-CoA + a malonyl-[acp] + H+ => a 3-oxodecanoyl-[acp] + CO2 + coenzyme A

Names: beta-ketodecanoyl-[acyl-carrier-protein] synthase
EC numbers: 2.3.1.207 (beta-ketodecanoyl-[acyl-carrier-protein] synthase)
Source identifiers: MetaCyc RXN-13613
MetaNetX MNXR150768
